Ortholog: V-type H+-transporting ATPase subunit e
KEGG ortholog K02153
Symbol: ATPeV0E, ATP6H

[Pathways]
Oxidative phosphorylation (map00190)
Metabolic pathways (map01100)
Lysosome (map04142)
Phagosome (map04145)
Synaptic vesicle cycle (map04721)
Collecting duct acid secretion (map04966)
Vibrio cholerae infection (map05110)
Epithelial cell signaling in Helicobacter pylori infection (map05120)
Human papillomavirus infection (map05165)
Rheumatoid arthritis (map05323)

[Modules]
V-type ATPase, eukaryotes (M00160)

[Genes in model organisms]
Homo sapiens (human): ATP6V0E2, ATP6V0E1
Mus musculus (house mouse): Atp6v0e, Atp6v0e2
Drosophila melanogaster (fruit fly): VhaM9.7-c, VhaM9.7-a, VhaM9.7-d, VhaM9.7-b
Caenorhabditis elegans (nematode): vha-17
Saccharomyces cerevisiae (budding yeast): VMA9
Arabidopsis thaliana (thale cress): AT4G26710, AT5G55290
Rattus norvegicus (rat): Atp6v0e2, Atp6v0e1
Danio rerio (zebrafish): atp6v0e1, atp6v0e2
Schizosaccharomyces pombe (fission yeast): vma9
Oryza sativa japonica (Japanese rice): 4337284

[Cross-references]
TC: 3.A.2.2

[References]
Cipriano DJ et al. Structure and regulation of the vacuolar ATPases. Biochim Biophys Acta 1777:599-604 (2008) doi:10.1016/j.bbabio.2008.03.013
Jefferies KC et al. Function, structure and regulation of the vacuolar (H+)-ATPases. Arch Biochem Biophys 476:33-42 (2008) doi:10.1016/j.abb.2008.03.025
Blake-Palmer KG et al. Molecular cloning and characterization of a novel form of the human vacuolar H+-ATPase e-subunit: an essential proton pump component. Gene 393:94-100 (2007) doi:10.1016/j.gene.2007.01.020
